Pathway: 3-deoxy-D-manno-octulosonate biosynthesis
Organism: Xylella fastidiosa (strain Temecula1 / ATCC 700964)

Class: Carbohydrate biosynthesis

Sub-pathway: 3-deoxy-D-manno-octulosonate from D-ribulose 5-phosphate
Step 2 of 3: 2-dehydro-3-deoxyphosphooctonate aldolase, gene kdsA (PD_0542), UniProt Q87DY7, EC 2.5.1.55
  D-arabinose 5-phosphate + phosphoenolpyruvate + H2O = 3-deoxy-alpha-D-manno-2-octulosonate-8-phosphate + phosphate [RHEA:14053]
  Location: Cytoplasm
  Evidence for the pathway: by sequence model
